plecb (ZFIN:ZDB-GENE-100917-2)
GO-CAM causal activity model. Organism: Danio rerio.

Annotated activities:
- plecb acts causally upstream of or within locomotory behavior [mutant phenotype: PMID 25866181]
- plecb acts causally upstream of or within skeletal muscle tissue development [mutant phenotype: PMID 25866181]
- plecb acts causally upstream of or within myofibril assembly [mutant phenotype: PMID 25866181]